Reaction: N-acetylputrescine (MNXM1153) + O2 (MNXM735438) + H2O (WATER) = 4-aminobutanal (MNXM422) + H2O2 (MNXM732620) + 3-aminopropanal (MNXM736082)
Not balanced or not checked.
Compounds:
- N-acetylputrescine (MNXM1153; chebi:58263), C6H15N2O, charge 1, SMILES CC(=O)NCCCC[NH3+]
- O2 (MNXM735438; chebi:15379), O2, charge 0, SMILES O=O
- H2O (WATER; mnx:WATER), H2O, charge 0, SMILES [H]O[H]
- 4-aminobutanal (MNXM422; chebi:58264), C4H10NO, charge 1, SMILES [NH3+]CCCC=O
- H2O2 (MNXM732620; chebi:16240), H2O2, charge 0, SMILES [H]OO[H]
- 3-aminopropanal (MNXM736082; chebi:58374), C3H8NO, charge 1, SMILES [NH3+]CCC=O

The same reaction in each source database:
- ModelSEED: H2O + O2 + N-Acetylputrescine = H2O2 + 4-Aminobutanal + 3-Aminopropanal

Names: Polyamine oxidase; U63

Source identifiers: ModelSEED rxn13146
MetaNetX MNXR137384
